OptFlux repository model iCM925: Streptomycin biosynthesis /// Inositol phosphate metabolism
Organism: an organism that the file does not name
1 reaction and 2 genes.

1. Inositol 2-dehydrogenase, EC 1.1.1.18
   inost + nad <=> 2ins + h + nadh  (cytoplasm)
   Genes: Cbei_4547 or Cbei_4619